PI3K/AKT/mTOR pathway is a critical pro-survival cell signaling pathway within NETs that mediates cell growth and peptide translation
Summary of emerging personalized medicine in neuroendocrine tumors: are we on track?. Michael S. Lee, et al. J Gastrointest Oncol. 2016 Oct;7(5):804-818. PMC5056258, F1

The PI3K/AKT/mTOR pathway is a critical pro-survival cell signaling pathway within NETs that mediates cell growth and peptide translation. Targeted mTOR inhibiting therapies such as everolimus have demonstrated efficacy in pancreatic and extrapancreatic well-differentiated NETs. NETs, neuroendocrine tumors.

Candidate Homo sapiens genes, from OCR of the figure and alias matching: PTEN, TSC2, TSC1, MTOR
